Compound: beta-Chamigrene
KEGG compound C09637
Also called: (-)-beta-Chamigrene

Properties
* Formula: C15H24
* Exact mass: 204.1878
* Mol weight: 204.35

Classification
* Phytochemical compounds > Terpenoids > Sesquiterpenoids (C15) > Others

Cross-references
* CAS: 18431-82-8
* PubChem: 11827
* ChEBI: 10359
* KNApSAcK: C00003116
* J-GLOBAL: J15.414H
